Identification of a novel multifunctional oxidosqualene cyclase from Zea mays sheds light on the biosynthetic pathway of three pentacyclic triterpenoids
Identification of a novel multifunctional oxidosqualene cyclase from Zea mays sheds light on the biosynthetic pathway of three pentacyclic triterpenoids. Zhenjun Fan, et al. Synth Syst Biotechnol. 2022 Dec;7(4):1167-1172. PMC9467860, F4

Proposed cyclization pathway of 1 (hop-17(21)-en-3-ol), 2 (hopenol B) and 3 (simiarenol).
